# Golgi Apparatus Golgin (Golgin)
Organism: Homo sapiens
Source: TCDB, family

Members (3):
GOLGA5, LMNA, VIM